Pathway: glycine biosynthesis
Organism: Rickettsia peacockii (strain Rustic)

Class: Amino-acid biosynthesis

Sub-pathway: glycine from L-serine
Step 1 of 1: Serine hydroxymethyltransferase, gene glyA (RPR_03260), UniProt C4K1H9, EC 2.1.2.1
  (6R)-5,10-methylene-5,6,7,8-tetrahydrofolate + glycine + H2O = (6S)-5,6,7,8-tetrahydrofolate + L-serine [RHEA:15481]
  Cofactors: pyridoxal 5'-phosphate
  Location: Cytoplasm
  Evidence for the pathway: by sequence model
